Drug: Camiglibose (USAN)
KEGG drug D03342

[Properties]
  Formula: (C13H25NO9)2. 3H2O
  Exact mass: 732.3376
  Mol weight: 732.72

[Efficacy]
  Antidiabetic

[Targets]
  SI

[Pathways of the targets]
  Galactose metabolism (hsa00052)
  Starch and sucrose metabolism (hsa00500)

[Class]
  Antidiabetic agent
  DG02044  Hypoglycemic agent
  DG01663  alpha-Glucosidase inhibitor

[Classification]
  Drug groups > Antidiabetic agent > DG02044  Hypoglycemic agent > DG01663  alpha-Glucosidase inhibitor
  Target-based classification of drugs > Enzymes > Hydrolases (EC3) > Glycosidases > SI

[Cross-references]
  CAS: 132438-21-2
  PubChem: 17397492
  LigandBox: D03342
